mir206-1 (ZFIN:ZDB-MIRNAG-050609-28)
GO-CAM causal activity model. Organism: Danio rerio.

Annotated activities:
- mir206-1 acts causally upstream of or within miRNA-mediated post-transcriptional gene silencing [author statement without traceable support: PMID 15774722]
- mir206-1 has no recorded molecular function [no data found: GO_REF:0000015]
- mir206-1 acts causally upstream of or within convergent extension involved in gastrulation [mutant phenotype: PMID 22615492]
Other statements:
- mir206-1 has no recorded location [no data found: GO_REF:0000015]